Type: synthetic organic

Targets:
1. GPR61 [GPR61] (agonist, inverse agonist; pIC50 8.4; human; PMID 9624146)
2. GPR61 [Gpr61] (agonist, inverse agonist; pIC50 8.1; mouse; PMID 9624146)

Ligand: GPR61 inverse agonist 23